# Prkd1 (protein kinase D1)

Organism: Rattus norvegicus
Source: PhosphoSitePlus regulatory sites

Modified sites with a known effect (4):
- S203 phosphorylation: GVRRRRLsNVSLTGL | function: intracellular localization | note: translocation from the membrane to the interior of the cell | PMID 28408623
- S744 phosphorylation: ARIIGEKsFRRSVVG | domain Pkinase | function: enzymatic activity, induced | PMID 11410586
- S748 phosphorylation: GEKSFRRsVVGTPAY | domain Pkinase | function: enzymatic activity, induced | PMID 11410586
- S916 phosphorylation: KALSERVsIL_____ | function: molecular association, regulation; intracellular localization | process: autophagy, induced; transcription, altered | protein binding: KIDINS220 (disrupted) | note: induces mitophagy;  Pasteurella multocida toxin induced nuclear localization and CREB transactivation | PMID 16651260; 18378685; 35760846

Protein type: Autophagy; EC 2.7.11.13; KINASE; Kinase, protein; Motility/polarity/chemotaxis; Protein kinase, CAMK; Protein kinase, Ser/Thr (non-receptor)
UniProt: Q9WTQ1
